Pathway figure: Caloric Restriction and Ketogenic Diet Therapy for Epilepsy: A Molecular Approach Involving Wnt Pathway and KATP Channels
Paper: Caloric Restriction and Ketogenic Diet Therapy for Epilepsy: A Molecular Approach Involving Wnt Pathway and KATP Channels. Carmen Rubio, et al. Front Neurol. 2020;11:584298. PMC7676225, F6
Possible Homo sapiens genes, matched automatically to the figure's text: GSK3B, CTNNB1, APC, TSC1, TSC2, TBC1D7, RHEB, MTOR

Caption: The ketogenic diet has shown a decrease in seizures through the production of ketone bodies that cause an effect on neuronal function and the release of neurotransmitters, such as a decrease of glutamate, and adenosine, mitochondrial function, increase of GABA synthesis, and KATP channels. Caloric restriction may inhibit glycolysis and, just like the ketogenic diet, is involved in mitochondrial biogenesis, decreased oxidative stress, and decreasing inflammation, but it appears that it does not have an ionic gradient effect on KATP channels. The ketogenic diet and caloric restriction per se down-regulated and up-regulated some genes involved in seizure activity.
